Key Figure
Ins and Outs of Reovirus: Vesicular Trafficking in Viral Entry and Egress. Alexa N. Roth, et al. Trends Microbiol. 2020 Sep 29  PMC7523517, F1

Key Figure. Reoviruses Rely on Host Machinery for Cell Entry and Egress.Reoviruses enter cells via uptake of virions or infectious subvirion particles (ISVPs) into vesicular compartments after macropinocytosis (i), clathrin-mediated endocytosis (ii), or caveolar endocytosis (iii). Reovirus entry by a particular uptake route may be dictated by receptor binding to initiate distinct signaling pathways or cellular preference for a particular uptake mechanism. The formation and transport of virus-containing vesicles after internalization depends on coordination by cellular components. Vesicles can be transported long distances before acidification results in virion-to-ISVP conversion and release of transcriptionally active cores into the cytoplasm. Progeny virions are assembled from newly translated viral proteins in viral factories (VFs), which are tubulovesicular membrane networks derived from the endoplasmic reticulum (ER). After replication, reoviruses are released from cells by nonlytic or lytic means. Nonlytic egress of reovirus appears to be more common with polarized cell types. Progeny virions exiting cells without lysis are recruited to a lysosome-like sorting organelle (SO) and shuttled to the cell surface by smaller membranous carriers (MCs) to be released by membrane fusion. Lytic egress can be mediated by an NF-κB-dependent apoptotic pathway. Figure prepared using BioRender.
